IMP biosynthesis via de novo pathway in Burkholderia orbicola (strain AU 1054)

Class: Purine metabolism

Sub-pathway: 5-formamido-1-(5-phospho-D-ribosyl)imidazole-4-carboxamide from 5-amino-1-(5-phospho-D-ribosyl)imidazole-4-carboxamide (10-formyl THF route)
Step 1 of 1: Bifunctional purine biosynthesis protein PurH, gene purH (Bcen_0208), UniProt Q1BZ33, EC 2.1.2.3, 3.5.4.10
  (6R)-10-formyltetrahydrofolate + 5-amino-1-(5-phospho-beta-D-ribosyl)imidazole-4-carboxamide = 5-formamido-1-(5-phospho-D-ribosyl)imidazole-4-carboxamide + (6S)-5,6,7,8-tetrahydrofolate [RHEA:22192]
  IMP + H2O = 5-formamido-1-(5-phospho-D-ribosyl)imidazole-4-carboxamide [RHEA:18445]
  Evidence for the pathway: by sequence model

Sub-pathway: IMP from 5-formamido-1-(5-phospho-D-ribosyl)imidazole-4-carboxamide
Step 1 of 1: Bifunctional purine biosynthesis protein PurH, gene purH (Bcen_0208), UniProt Q1BZ33, EC 2.1.2.3, 3.5.4.10
  (6R)-10-formyltetrahydrofolate + 5-amino-1-(5-phospho-beta-D-ribosyl)imidazole-4-carboxamide = 5-formamido-1-(5-phospho-D-ribosyl)imidazole-4-carboxamide + (6S)-5,6,7,8-tetrahydrofolate [RHEA:22192]
  IMP + H2O = 5-formamido-1-(5-phospho-D-ribosyl)imidazole-4-carboxamide [RHEA:18445]
  Evidence for the pathway: by sequence model

Sub-pathway: N(2)-formyl-N(1)-(5-phospho-D-ribosyl)glycinamide from N(1)-(5-phospho-D-ribosyl)glycinamide (formate route)
Step 1 of 1: Formate-dependent phosphoribosylglycinamide formyltransferase, gene purT (Bcen_1707), UniProt Q1BUU4, EC 6.3.1.21
  N(1)-(5-phospho-beta-D-ribosyl)glycinamide + formate + ATP => N(2)-formyl-N(1)-(5-phospho-beta-D-ribosyl)glycinamide + ADP + phosphate + H(+) [RHEA:24829]
  Function: Involved in the de novo purine biosynthesis. Catalyzes the transfer of formate to 5-phospho-ribosyl-glycinamide (GAR), producing 5-phospho-ribosyl-N-formylglycinamide (FGAR). Formate is provided by PurU via hydrolysis of 10-formyl-tetrahydrofolate.
  Evidence for the pathway: by sequence model

Sub-pathway: 5-amino-1-(5-phospho-D-ribosyl)imidazole from N(2)-formyl-N(1)-(5-phospho-D-ribosyl)glycinamide
Step 2 of 2: Phosphoribosylformylglycinamidine cyclo-ligase, gene purM (Bcen_0277), UniProt Q1BYW4, EC 6.3.3.1
  2-formamido-N(1)-(5-O-phospho-beta-D-ribosyl)acetamidine + ATP = 5-amino-1-(5-phospho-beta-D-ribosyl)imidazole + ADP + phosphate + H(+) [RHEA:23032]
  Location: Cytoplasm
  Evidence for the pathway: by sequence model
